# EBP regulon

Organism: Arabidopsis thaliana
Source: AGRIS AtRegNet

Targets (1):
- REV (AT5G60690), Homeobox-leucine zipper family protein / lipid-binding START domain-containing protein: direct, Taylor-Teeples et al. 2014, PMID 25533953

Regulator gene: AT3G16770, ethylene-responsive element binding protein
